Organism: Homo sapiens
Source: Baccin2019, functional category of intercellular communication

Members (194):
, ABCA1, ADAM2, ADCY1, ADRA2A, ADRA2B, AGTR1, AGTR2, ALCAM, ANXA1, AREG, ARF1, BTC, CADM1, CADM3, CD2, CD209, CD22, CD226, CD244, CD27, CD274, CD28, CD34, CD38, CD48, CD6, CD70, CD72, CD80, CD81, CD86, CD9, CD96, CDH11, CDH13, CDH15, CDH2, CDH5, CHRM1, CHRM3, CLDN11, CLEC4M, CNTN1, CNTN2, CNTNAP1, CRTAM, CXADR, CXCL16, DCBLD2
DCHS1, DLK2, DLL1, DLL4, DRD2, EDA, EFNA2, EFNA3, EFNA4, EFNA5, EFNB1, EFNB2, EFNB3, EGF, EPCAM, EPGN, EPHA1, EPHA2, EPHA4, EPHA7, EPHA8, EPHB1, EPHB2, EPHB3, EPHB4, ERBB2, ERBB3, ERBB4, ESAM, F11R, FAT4, FPR1, FPR2, GJA1, GJA4, GJB1, GJC1, GJC2, GJC3, GNAI2, GPC3, GRM1, GRM5, HAS2, HBEGF, HLA-A, HLA-B, HLA-C, HLA-E, HLA-G
HMMR, HRAS, HTR2C, ICAM1, ICAM4, ICOS, ICOSLG, JAG1, JAG2, JAM2, JAM3, JAML, JMJD6, KDR, KITLG, KLRD1, LIN7C, LINGO1, LRRC4, LRRC4B, LTB, LTBR, MAG, MCAM, MTNR1A, NECTIN2, NECTIN3, NEGR1, NEO1, NLGN1, NLGN2, NOTCH1, NOTCH2, NOTCH3, NOTCH4, NRP2, NRXN1, NRXN2, NTNG2, OPRD1, PECAM1, PLXNA1, PLXNA2, PLXNA4, PLXNB1, PLXNB2, PLXNC1, PLXND1, PRND, PTDSS1
PTPRC, PTPRF, PTPRK, RGMA, RGMB, RHAG, RPH3A, RTN4, RTN4R, SCARB1, SDC4, SELL, SELP, SEMA4A, SEMA4B, SEMA4D, SEMA4F, SEMA4G, SEMA6A, SEMA6D, SEMA7A, SHANK1, SSTR2, TGFA, TLR9, TNF, TNFRSF10A, TNFRSF10B, TNFRSF11B, TNFRSF18, TNFRSF8, TNFRSF9, TNFSF10, TNFSF11, TNFSF12, TNFSF13B, TNFSF18, TNFSF4, TNFSF8, TNFSF9, TRAF2, TREM2, TSHR, TYROBP

Category: cell surface ligand